Umifenovir (INN)
KEGG drug D10558

Properties:
* Formula: C22H25BrN2O3S
* Exact mass: 476.0769
* Mol weight: 477.4145

Efficacy:
* Antiviral

Classification:
* Anatomical Therapeutic Chemical (ATC) classification > J ANTIINFECTIVES FOR SYSTEMIC USE > J05 ANTIVIRALS FOR SYSTEMIC USE > J05A DIRECT ACTING ANTIVIRALS > J05AX Other antivirals > J05AX13 Umifenovir

Comment:
* ATC code: J05AX13

Cross-references:
* CAS: 131707-25-0
* PubChem: 254741520
* ChEMBL: CHEMBL1214598
* PDB-CCD: 75U[PDBj]
